Organism: Mus musculus

Ligands in cell-cell communication lists:
1. Lta (Lymphotoxin-alpha): listed by Baccin 2020, Cain 2020, CellChatDB v2, CellTalkDB, ConnectomeDB2025, Ding 2016, LIANA mouse consensus, NicheNet v1, OmniPath ligrecextra, Skelly 2018, Yuzwa 2016; LT signalling; secreted signaling; KEGG: mmu04060; inferred from the human pair; stimulation; Cytokine; secreted ligand; curators' verdict: not expressed; PMID 8171323, 8387891, 8288897, 16189514, 2170974, 8182064, 8381494, 12387745, 1310388, 7995952
2. Tnf (Tumor necrosis factor): listed by Baccin 2020, Cain 2020, CellChatDB v2, CellTalkDB, ConnectomeDB2025, Ding 2016, LIANA mouse consensus, NicheNet v1, OmniPath ligrecextra, Skelly 2018, Yuzwa 2016; TNF signalling; secreted signaling; KEGG: mmu04060; inferred from the human pair; stimulation; Cytokine; both ligand; curators' verdict: correct; PMID 28365861, 7836916, 12887920, 17195449, 19084540, 33495441, 7852363, 2158863, 23032187, 2848815, 15173183, 22675546, 10634209, 2170974, 25241761, 23746843, 14743216, 18067990, 20103630, 27560715, 20080539, 8288897, 14732063, 8805640, 25911380, 22099304, 1310388, 19287455, 23070005, 22028622, 12753742, 26670046, 1331108, 24980434, 8182064, 24070898, 23955153, 36179048, 11448951, 33495445, 17145710, 9568681, 17151142, 15485837, 21724995, 2170559, 11502070, 19442713, 11239407, 22801493, 24726327, 9488135, 33961781, 26186194, 3034874, 21133840
3. Ltb (Lymphotoxin-beta): listed by Baccin 2020, Cain 2020, CellTalkDB, ConnectomeDB2025, Ding 2016, LIANA mouse consensus, NicheNet v1, OmniPath ligrecextra, Skelly 2018, Yuzwa 2016; inferred from the human pair; predicted; Cytokine; membrane ligand; curators' verdict: correct; PMID 10358762, 7995952
4. Tnfsf13 (Tumor necrosis factor ligand superfamily member 13): listed by Baccin 2020, Cain 2020, ConnectomeDB2025, Ding 2016, LIANA mouse consensus, NicheNet v1, Skelly 2018, Yuzwa 2016; inferred from the human pair; predicted; Cytokine; both ligand; curators' verdict: not expressed; PMID 10706119
5. Fasl: listed by Cain 2020, LIANA mouse consensus, NicheNet v1, Skelly 2018, Yuzwa 2016; predicted
6. Grn (Progranulin): listed by CellTalkDB, ConnectomeDB2025, LIANA mouse consensus, NicheNet v1; predicted; PMID 21393509
7. Adam17 (Disintegrin and metalloproteinase domain-containing protein 17): listed by CellTalkDB, ConnectomeDB2025, NicheNet v1; predicted; PMID 28794434
8. Calm1 (Calmodulin-1): listed by NicheNet v1; predicted
9. Fadd (FAS-associated death domain protein): listed by CellTalkDB; PMID 19194472
10. Faslg (Tumor necrosis factor ligand superfamily member 6): listed by OmniPath ligrecextra; stimulation
11. Pglyrp1 (Peptidoglycan recognition protein 1): listed by ConnectomeDB2025; PMID 34163464
12. Q5F2A4: listed by OmniPath ligrecextra; PMID 10706119

Receptor: Tnfrsf1a
Protein name: Tumor necrosis factor receptor superfamily member 1A